RHEA:45196: 5-methyltetrahydrosarcinapterin:corrinoid/iron-sulfur protein Co-methyltransferase

Enzyme classification: EC 2.1.1.245, 5-methyltetrahydrosarcinapterin:corrinoid/iron-sulfur protein Co-methyltransferase
Equation: 5,6,7,8-tetrahydrosarcinapterin + methyl-Co(III)-[corrinoid Fe-S protein] = 5-methyltetrahydrosarcinapterin + Co(I)-[corrinoid Fe-S protein] + H(+)
Left side:
- 5,6,7,8-tetrahydrosarcinapterin [5,6,7,8-tetrahydrosarcinapterin(4−)]: CHEBI:59924; formula C35H48N7O19P, charge -4; SMILES C[C@@H]1Nc2nc(N)[nH]c(=O)c2N[C@H]1[C@@H](C)Nc1ccc(C[C@H](O)[C@H](O)[C@H](O)CO[C@H]2O[C@H](COP(=O)([O-])O[C@@H](CCC(=O)[O-])C(=O)N[C@@H](CCC(=O)[O-])C(=O)[O-])[C@@H](O)[C@H]2O)cc1
- methyl-Co(III)-[corrinoid Fe-S protein]: GENERIC:11111; reactive part methyl-Co(III) (CHEBI:85035)
Right side:
- 5-methyltetrahydrosarcinapterin [5-methyltetrahydrosarcinapterin(4−)]: CHEBI:64267; formula C36H50N7O19P, charge -4; SMILES C[C@@H]1Nc2nc(N)[nH]c(=O)c2N(C)[C@H]1[C@@H](C)Nc1ccc(C[C@H](O)[C@H](O)[C@H](O)CO[C@H]2O[C@H](COP(=O)([O-])O[C@@H](CCC(=O)[O-])C(=O)N[C@@H](CCC(=O)[O-])C(=O)[O-])[C@@H](O)[C@H]2O)cc1
- Co(I)-[corrinoid Fe-S protein]: GENERIC:11110; reactive part Co(+) (CHEBI:85033)
- H(+) [hydron]: CHEBI:15378; formula H, charge 1; SMILES [H+]
Reaction SMILES (left to right): [H][C@@]1([C@@H](C)NC2=CC=C(C[C@H](O)[C@H](O)[C@H](O)CO[C@H]3O[C@H](COP(=O)([O-])O[C@@H](CCC(=O)[O-])C(=O)N[C@@H](CCC(=O)[O-])C(=O)[O-])[C@@H](O)[C@H]3O)C=C2)NC2=C(N=C(N)NC2=O)N[C@H]1C.C[Co+2]>>[H][C@]1([C@@H](C)NC2=CC=C(C[C@H](O)[C@H](O)[C@H](O)CO[C@H]3O[C@H](COP(=O)([O-])O[C@@H](CCC(=O)[O-])C(=O)N[C@@H](CCC(=O)[O-])C(=O)[O-])[C@@H](O)[C@H]3O)C=C2)[C@H](C)NC2=C(C(=O)NC(N)=N2)N1C.[Co+].[H+]
Status: approved, chemically balanced.
Cross-references: MetaCyc RXN-12908; KEGG R10385
Comment: As the precise nature of the corrinoid is not known, it has not been included in the reactive part of the [corrinoid Fe-S protein] macromolecule.

Enzymes curated in Swiss-Prot (9 proteins, 7 organisms):
- Methanosarcina thermophila: cdhE1, Acetyl-CoA decarbonylase/synthase complex subunit gamma 1 (Q50539; experimental; PMID:8626532); cdhE2, Acetyl-CoA decarbonylase/synthase complex subunit gamma 2 (Q9C4Z0; by sequence model)
- Archaeoglobus fulgidus (strain ATCC 49558 / DSM 4304 / JCM 9628 / NBRC 100126 / VC-16): cdhE, Acetyl-CoA decarbonylase/synthase complex subunit gamma (O29871; by sequence model)
- Methanocaldococcus jannaschii (strain ATCC 43067 / DSM 2661 / JAL-1 / JCM 10045 / NBRC 100440) (Methanococcus jannaschii): cdhE, Acetyl-CoA decarbonylase/synthase complex subunit gamma (Q57576; by sequence model)
- Methanopyrus kandleri (strain AV19 / DSM 6324 / JCM 9639 / NBRC 100938): cdhE, Acetyl-CoA decarbonylase/synthase complex subunit gamma (Q8TXF1; by sequence model)
- Methanosarcina acetivorans (strain ATCC 35395 / DSM 2834 / JCM 12185 / C2A): cdhE1, Acetyl-CoA decarbonylase/synthase complex subunit gamma (Q8TH44; by sequence model)
- Methanosarcina mazei (strain ATCC BAA-159 / DSM 3647 / Goe1 / Go1 / JCM 11833 / OCM 88) (Methanosarcina frisia): cdhE2, Acetyl-CoA decarbonylase/synthase complex subunit gamma 2 (Q8PV87; by sequence model); cdhE1, Acetyl-CoA decarbonylase/synthase complex subunit gamma 1 (Q8PZ09; by sequence model)
- Methanothermobacter thermautotrophicus (strain ATCC 29096 / DSM 1053 / JCM 10044 / NBRC 100330 / Delta H) (Methanobacterium thermoautotrophicum): cdhE, Acetyl-CoA decarbonylase/synthase complex subunit gamma (O27748; by sequence model)

Literature: PMID:8550451, PMID:8626532
